8 reactions in ModelSEED biochemistry, ordered through shared intermediates.

1. rxn25449 | RXN-9206.c | NADPH + (S)-Autumnaline => NADP + 3 H+ + (S)-isoandrocymbine
2. rxn25450 | RXN-9207.c | S-Adenosyl-L-methionine + (S)-isoandrocymbine <=> S-Adenosyl-homocysteine + H+ + O-Methylandrocymbine
3. rxn41006 | unnamed reaction | O2 + O-Methylandrocymbine <=> H2O + H+ + N-Formyldemecolcine
4. rxn15738 | R08451 | H2O + N-Formyldemecolcine => Formate + Colcemid
5. rxn25452 | RXN-9209.c | NADPH + Colcemid => NADP + Deacetylcolchicine
6. rxn25453 | RXN-9210.c | Acetyl-CoA + Deacetylcolchicine <=> CoA + H+ + Colchicine | dG'0 -3.9 +/- 0.6 kcal/mol (eQuilibrator)
7. rxn46918 | unnamed reaction | NADPH + O2 + H+ + (S)-Autumnaline => 2 H2O + NADP + (S)-isoandrocymbine
8. rxn44719 | demecolcine demethylase | NADPH + O2 + H+ + Colcemid => H2O + NADP + Formaldehyde + Deacetylcolchicine

Name of this MetaCyc pathway: colchicine biosynthesis
Classes: Tropane Alkaloid Biosynthesis; Alkaloid Biosynthesis; Nitrogen-Containing Secondary Compound Biosynthesis; Secondary Metabolite Biosynthesis